COX7 (SGD:S000004869)
GO-CAM causal activity model. Organism: Saccharomyces cerevisiae S288C.

Annotated activities:
- COX7 acts in mitochondrial electron transport, cytochrome c to oxygen [direct assay: PMID 1331058]
Other statements:
- COX7 (contributes to cytochrome-c oxidase activity) [direct assay: PMID 1331058]
- COX7 (located in mitochondrion) [high throughput direct assay: PMID 16823961]
- COX7 (part of respiratory chain complex IV) [direct assay: PMID 1331058]